Glutamatergic synapse - Homo sapiens (human)
KEGG pathway hsa04724
Organism: Homo sapiens (human) (Eukaryotes > Animals > Mammals > Primates)
Class: Organismal Systems > Nervous system

Glutamate is the major excitatory neurotransmitter in the mammalian central nervous system(CNS). Glutamate is packaged into synaptic vesicles in the presynaptic terminal. Once released into the synaptic cleft, glutamate acts on postsynaptic ionotropic glutamate receptors (iGluRs) to mediate fast excitatory synaptic transmission. Glutamate can also act on metabotropic glutamate receptors (mGluRs) and exert a variety of modulatory effects through their coupling to G proteins and the subsequent recruitment of second messenger systems. Presynaptically localized Group II and Group III mGluRs are thought to represent the classical inhibitory autoreceptor mechanism that suppresses excess glutamate release. After its action on these receptors, glutamate can be removed from the synaptic cleft by EAATs located either on the presynaptic terminal, neighboring glial cells, or the postsynaptic neuron. In glia, glutamate is converted to glutamine, which is then transported back to the presynaptic terminal and converted back to glutamate.

Interactions and regulation
  Key: -> activation, -| inhibition, => induced expression, =| repressed expression, --- binding, -+- dissociation, ..> indirect effect, -/- lost interaction, ... state change.
  GRM7 -> GNB5 group (GNB5, GNAI1, GNAI2, GNAI3, GNAO1, GNB1, GNB2, GNB3, GNG3, GNG4, GNG5, GNG7, GNG10, GNG11, GNGT1, GNGT2, GNG13, GNG2, GNG12, GNB4, GNG8)
  GNB5 group -> KCNJ3
  GNB5 group -| ADCY1 group (ADCY1, ADCY2, ADCY3, ADCY5, ADCY6, ADCY7, ADCY8, ADCY9, ADCY4); CACNA1A
  ADCY1 group -> 3',5'-Cyclic AMP
  3',5'-Cyclic AMP -> PRKACA/PRKACB/PRKACG
  KCNJ3 -| CACNA1A
  LZTS3 --- SHANK2/SHANK1/SHANK3
  SHANK2/SHANK1/SHANK3 --- HOMER3/HOMER2/HOMER1
  HOMER3/HOMER2/HOMER1 --- HOMER3/HOMER2/HOMER1
  HOMER3/HOMER2/HOMER1 --- GRM1/GRM5
  GRM1/GRM5 -> GRIN3A group (GRIN3A, GRIN3B, GRIN1, GRIN2A, GRIN2B, GRIN2C, GRIN2D); TRPC1; GNAQ; GNAS
  GRM1/GRM5 --- HOMER3/HOMER2/HOMER1
  GRM1/GRM5 --- NCDN
  GRIN3A group --- DLG4
  DLG4 --- DLGAP1
  DLGAP1 --- SHANK2/SHANK1/SHANK3
  GNAS -> ADCY1 group
  ADCY1 group -> L-Glutamine
  L-Glutamine -> PRKACA/PRKACB/PRKACG
  GNAQ -> PLCB1 group (PLCB1, PLCB2, PLCB3, PLCB4)
  PLCB1 group -> D-myo-Inositol 1,4,5-trisphosphate; Diacylglycerol
  Diacylglycerol -> PRKCA/PRKCB/PRKCG
  PRKCA/PRKCB/PRKCG -> PLA2G4B group (PLA2G4B, PLA2G4E, PLA2G4F, PLA2G4D, PLA2G4A, PLA2G4C, JMJD7-PLA2G4B); PLD1/PLD2; MAPK1/MAPK3
  D-myo-Inositol 1,4,5-trisphosphate -> ITPR1/ITPR2/ITPR3
  HOMER3/HOMER2/HOMER1 --- ITPR1/ITPR2/ITPR3
  PPP3CA group (PPP3CA, PPP3CB, PPP3CC, PPP3R1, PPP3R2) -> GRM1/GRM5
  L-Glutamate -> GRM5; GRM3; GRM4/GRM8; GRM2/GRM3; GRIK1 group (GRIK1, GRIK2, GRIK3, GRIK4, GRIK5); GRIA1 group (GRIA1, GRIA2, GRIA3, GRIA4); GRIN3A group; GRM1/GRM5; GRM4/GRM6; GRM7/GRM8
  GRM2/GRM3 -> GNB5 group; GRK2/GRK3
  GRM4/GRM8 -> GNB5 group
  GRM2/GRM3 -> GNAI1 group (GNAI1, GNAI2, GNAI3, GNAO1)
  GNAI1 group -| ADCY1 group
  GRM7/GRM8 -> GNAI1 group
  GRM4/GRM6 -> GNAI1 group
  Calcium cation -> PRKCA/PRKCB/PRKCG

Genes
  PLA2G4B (100137049): phospholipase A2 group IVB [K16342; EC 3.1.1.4]
  GNB5 (10681): G protein subunit beta 5 [K04539]
  ADCY1 (107): adenylate cyclase 1 [K08041; EC 4.6.1.1]
  ADCY2 (108): adenylate cyclase 2 [K08042; EC 4.6.1.1]
  ADCY3 (109): adenylate cyclase 3 [K08043; EC 4.6.1.1]
  SLC38A3 (10991): solute carrier family 38 member 3 [K13576]
  ADCY5 (111): adenylate cyclase 5 [K08045; EC 4.6.1.1]
  ADCY6 (112): adenylate cyclase 6 [K08046; EC 4.6.1.1]
  ADCY7 (113): adenylate cyclase 7 [K08047; EC 4.6.1.1]
  ADCY8 (114): adenylate cyclase 8 [K08048; EC 4.6.1.1]
  ADCY9 (115): adenylate cyclase 9 [K08049; EC 4.6.1.1]
  GRIN3A (116443): glutamate ionotropic receptor NMDA type subunit 3A [K05213]
  GRIN3B (116444): glutamate ionotropic receptor NMDA type subunit 3B [K05214]
  PLA2G4E (123745): phospholipase A2 group IVE [K16342; EC 3.1.1.4]
  GRK2 (156): G protein-coupled receptor kinase 2 [K00910; EC 2.7.11.15]
  GRK3 (157): G protein-coupled receptor kinase 3 [K00910; EC 2.7.11.15]
  DLG4 (1742): discs large MAGUK scaffold protein 4 [K11828]
  ADCY4 (196883): adenylate cyclase 4 [K08044; EC 4.6.1.1]
  SHANK2 (22941): SH3 and multiple ankyrin repeat domains 2 [K15009]
  NCDN (23154): neurochondrin [K27819]
  PLCB1 (23236): phospholipase C beta 1 [K05858; EC 3.1.4.11]
  SLC17A8 (246213): solute carrier family 17 member 8 [K12302]
  PLA2G4F (255189): phospholipase A2 group IVF [K16342; EC 3.1.1.4]
  GLS2 (27165): glutaminase 2 [K01425; EC 3.5.1.2]
  GLS (2744): glutaminase [K01425; EC 3.5.1.2]
  GLUL (2752): glutamate-ammonia ligase [K01915; EC 6.3.1.2]
  GNAI1 (2770): G protein subunit alpha i1 [K04630]
  GNAI2 (2771): G protein subunit alpha i2 [K04630]
  GNAI3 (2773): G protein subunit alpha i3 [K04630]
  GNAO1 (2775): G protein subunit alpha o1 [K04534]
  GNAQ (2776): G protein subunit alpha q [K04634]
  GNAS (2778): GNAS complex locus [K04632]
  GNB1 (2782): G protein subunit beta 1 [K04536]
  GNB2 (2783): G protein subunit beta 2 [K04537]
  GNB3 (2784): G protein subunit beta 3 [K07825]
  GNG3 (2785): G protein subunit gamma 3 [K04540]
  GNG4 (2786): G protein subunit gamma 4 [K04541]
  GNG5 (2787): G protein subunit gamma 5 [K04542]
  GNG7 (2788): G protein subunit gamma 7 [K04543]
  GNG10 (2790): G protein subunit gamma 10 [K04545]
  GNG11 (2791): G protein subunit gamma 11 [K04546]
  GNGT1 (2792): G protein subunit gamma transducin 1 [K04548]
  GNGT2 (2793): G protein subunit gamma transducin 2 [K04549]
  PLA2G4D (283748): phospholipase A2 group IVD [K16342; EC 3.1.1.4]
  GRIA1 (2890): glutamate ionotropic receptor AMPA type subunit 1 [K05197]
  GRIA2 (2891): glutamate ionotropic receptor AMPA type subunit 2 [K05198]
  GRIA3 (2892): glutamate ionotropic receptor AMPA type subunit 3 [K05199]
  GRIA4 (2893): glutamate ionotropic receptor AMPA type subunit 4 [K05200]
  GRIK1 (2897): glutamate ionotropic receptor kainate type subunit 1 [K05201]
  GRIK2 (2898): glutamate ionotropic receptor kainate type subunit 2 [K05202]
  GRIK3 (2899): glutamate ionotropic receptor kainate type subunit 3 [K05203]
  GRIK4 (2900): glutamate ionotropic receptor kainate type subunit 4 [K05204]
  GRIK5 (2901): glutamate ionotropic receptor kainate type subunit 5 [K05205]
  GRIN1 (2902): glutamate ionotropic receptor NMDA type subunit 1 [K05208]
  GRIN2A (2903): glutamate ionotropic receptor NMDA type subunit 2A [K05209]
  GRIN2B (2904): glutamate ionotropic receptor NMDA type subunit 2B [K05210]
  GRIN2C (2905): glutamate ionotropic receptor NMDA type subunit 2C [K05211]
  GRIN2D (2906): glutamate ionotropic receptor NMDA type subunit 2D [K05212]
  GRM1 (2911): glutamate metabotropic receptor 1 [K04603]
  GRM2 (2912): glutamate metabotropic receptor 2 [K04605]
  GRM3 (2913): glutamate metabotropic receptor 3 [K04605, K04606]
  GRM4 (2914): glutamate metabotropic receptor 4 [K04607]
  GRM5 (2915): glutamate metabotropic receptor 5 [K04604]
  GRM6 (2916): glutamate metabotropic receptor 6 [K04608]
  GRM7 (2917): glutamate metabotropic receptor 7 [K04608, K04609]
  GRM8 (2918): glutamate metabotropic receptor 8 [K04608, K04610]
  ITPR1 (3708): inositol 1,4,5-trisphosphate receptor type 1 [K04958]
  ITPR2 (3709): inositol 1,4,5-trisphosphate receptor type 2 [K04959]
  ITPR3 (3710): inositol 1,4,5-trisphosphate receptor type 3 [K04960]
  KCNJ3 (3760): potassium inwardly rectifying channel subfamily J member 3 [K04997]
  SHANK1 (50944): SH3 and multiple ankyrin repeat domains 1 [K15009]
  GNG13 (51764): G protein subunit gamma 13 [K04547]
  PLA2G4A (5321): phospholipase A2 group IVA [K16342; EC 3.1.1.4]
  PLCB2 (5330): phospholipase C beta 2 [K05858; EC 3.1.4.11]
  PLCB3 (5331): phospholipase C beta 3 [K05858; EC 3.1.4.11]
  PLCB4 (5332): phospholipase C beta 4 [K05858; EC 3.1.4.11]
  PLD1 (5337): phospholipase D1 [K01115; EC 3.1.4.4]
  PLD2 (5338): phospholipase D2 [K01115; EC 3.1.4.4]
  GNG2 (54331): G protein subunit gamma 2 [K07826]
  SLC38A2 (54407): solute carrier family 38 member 2 [K14207]
  PPP3CA (5530): protein phosphatase 3 catalytic subunit alpha [K04348; EC 3.1.3.16]
  PPP3CB (5532): protein phosphatase 3 catalytic subunit beta [K04348; EC 3.1.3.16]
  PPP3CC (5533): protein phosphatase 3 catalytic subunit gamma [K04348; EC 3.1.3.16]
  PPP3R1 (5534): protein phosphatase 3 regulatory subunit B, alpha [K06268]
  PPP3R2 (5535): protein phosphatase 3 regulatory subunit B, beta [K06268]
  PRKACA (5566): protein kinase cAMP-activated catalytic subunit alpha [K04345; EC 2.7.11.11]
  PRKACB (5567): protein kinase cAMP-activated catalytic subunit beta [K04345; EC 2.7.11.11]
  PRKACG (5568): protein kinase cAMP-activated catalytic subunit gamma [K04345; EC 2.7.11.11]
  PRKCA (5578): protein kinase C alpha [K02677; EC 2.7.11.13]
  PRKCB (5579): protein kinase C beta [K02677, K19662; EC 2.7.11.13, 2.7.11.13]
  PRKCG (5582): protein kinase C gamma [K02677, K19663; EC 2.7.11.13, 2.7.11.13]
  MAPK1 (5594): mitogen-activated protein kinase 1 [K04371; EC 2.7.11.24]
  MAPK3 (5595): mitogen-activated protein kinase 3 [K04371; EC 2.7.11.24]
  GNG12 (55970): G protein subunit gamma 12 [K04347]
  SLC17A7 (57030): solute carrier family 17 member 7 [K12302]
  SLC17A6 (57084): solute carrier family 17 member 6 [K12302]
  GNB4 (59345): G protein subunit beta 4 [K04538]
  SLC1A1 (6505): solute carrier family 1 member 1 [K05612]
  SLC1A2 (6506): solute carrier family 1 member 2 [K05613]
  SLC1A3 (6507): solute carrier family 1 member 3 [K05614]
  SLC1A6 (6511): solute carrier family 1 member 6 [K05617]
  SLC1A7 (6512): solute carrier family 1 member 7 [K05618]
  TRPC1 (7220): transient receptor potential cation channel subfamily C member 1 [K04964]
  CACNA1A (773): calcium voltage-gated channel subunit alpha1 A [K04344]
  CACNA1C (775): calcium voltage-gated channel subunit alpha1 C [K04850]
  CACNA1D (776): calcium voltage-gated channel subunit alpha1 D [K04851]
  SLC38A1 (81539): solute carrier family 38 member 1 [K14990]
  SHANK3 (85358): SH3 and multiple ankyrin repeat domains 3 [K15009]
  PLA2G4C (8605): phospholipase A2 group IVC [K16342; EC 3.1.1.4]
  JMJD7-PLA2G4B (8681): JMJD7-PLA2G4B readthrough [K16342; EC 3.1.1.4]
  DLGAP1 (9229): DLG associated protein 1 [K15008]
  GNG8 (94235): G protein subunit gamma 8 [K04544]
  HOMER3 (9454): homer scaffold protein 3 [K15010]
  HOMER2 (9455): homer scaffold protein 2 [K15010]
  HOMER1 (9456): homer scaffold protein 1 [K15010]
  LZTS3 (9762): leucine zipper tumor suppressor family member 3 [K26472]

Compounds on the reference map, across all species
L-Glutamate; L-Glutamine; Calcium cation; Diacylglycerol; Potassium cation; 3',5'-Cyclic AMP; D-myo-Inositol 1,4,5-trisphosphate; Sodium cation

Network elements
  mGluR1-TRPC3 signaling pathway (N00953): Glutamate -> GRM1 -> GNAQ -> PLCB -> IP3 -> ITPR -> Ca2+ -> PKC -| TRPC3 -> Ca2+
  VGCC-Ca2+ -apoptotic pathway (N00967): Ca2+(extracellular) -- VGCC -> Ca2+ -- MCU -> Ca2+(mito) -- MPTP -> CYCS == APAF1 -> CASP9 -> (CASP3,CASP7)
  Transport of calcium (N00970): Glutamate -> NMDAR -> Ca2+
  mGluR5-Ca2+ -apoptotic pathway (N00984): Glutamate -> GRM5 -> GNAQ -> PLCB -> IP3 -> ITPR -> Ca2+ -- MCU -> Ca2+(mito) -- MPTP -> CYCS == APAF1 -> CASP9 -> (CASP3,CASP7)
  Glutamate-GRM-GNAQ/S signaling pathway (N01878): Glutamate -> GRM1/5 -> (GNAQ,GNAS) -> (PLCB,ADCY)
  Glutamate-GRM-GNAI/O signaling pathway (N01879): Glutamate -> GRM -> (GNAI,GNAO) -| ADCY
  GRM1/5-interacting scaffold proteins (N01880): GRM1/5 == (DLG4,DLGAP1,SHANK,HOMER) == NMDAR
  GRM1/5-interacting partners (N01881): (NCDN,TAMALIN,FRMPD4) == GRM1/5
  Transport of natrium, KA receptor (N01882): Glutamate -> GRIK -> Na+
  Transport of natrium, AMPAR (N01883): Glutamate -> GRIA -> Na+
  Transport of glutamate, EAAT (N01884): Glutamate(extracellular) -- EAAT -> Glutamate(cyto)
  Transport of glutamine, SNAT (N01885): Glutamine(extracellular) -- SNAT -> Glutamine(cyto)
  Glutamate transport in synapse (N01886): Glutamine -- GLS -> Glutamate(cyto) -- vGLUT -> Glutamate(vesicular)

Drugs
  Felbamate (USPINN); Topiramate (JAN/USP/INN); Ketamine hydrochloride (JP18/USP); Orphenadrine citrate (USP); Riluzole (JAN/USP/INN); Amantadine hydrochloride (JP18/USP); Dextromethorphan hydrobromide (USP); Methadone hydrochloride (JAN/USP); Selfotel (USAN/INN); Orphenadrine hydrochloride; Talampanel (INN); Acamprosate calcium (JAN/USAN); Aptiganel hydrochloride (USAN); Besonprodil (USAN); Delucemine hydrochloride (USAN); Dextromethorphan (USP); Dextromethorphan polistirex (USAN); Dextrorphan hydrochloride (USAN); Dizocilpine maleate (USAN); Eglumetad (USAN); Farampator (USAN/INN); Fenobam (USAN); Gavestinel (USAN/INN); Licostinel (USAN/INN); Memantine hydrochloride (JAN/USP); Neramexane mesylate (USAN); Perzinfotel (USAN/INN); Phencyclidine hydrochloride (USAN); Remacemide hydrochloride (USAN); Tiletamine hydrochloride (USP); Traxoprodil mesylate (USAN); Tezampanel (USAN); Acamprosate (INN); Esketamine (USAN/INN); Budipine (INN); Amantadine (INN); Budipine hydrochloride; Ketamine (INN); Levomethadone (INN); Levomethadone hydrochloride; Memantine (INN); Methadone (BAN); Orphenadrine (INN); Tiletamine (INN); Eglumegad (INN); Perampanel (USAN); Talaglumetad hydrochloride (USAN); Zonampanel (INN/USAN); Latrepirdine (USAN/INN); Latrepirdine dihydrochloride (USAN); Mibampator (USAN/INN); Pomaglumetad methionil (USAN); Dasolampanel (USAN/INN); Dasolampanel etibutil (USAN); Dasolampanel etibutil tosylate (USAN); Esketamine hydrochloride (JAN/USAN); Perampanel hydrate (JAN); Pomaglumetad methionil (INN); Troriluzole (USAN); Troriluzole hydrochloride (USAN); Esmethadone (USAN); Esmethadone hydrochloride (USAN); Pesampator (USAN); Tenocyclidine (INN); Onfasprodil (USAN/INN); Dalzanemdor (USAN/INN); Osavampator (USAN/INN)

Related pathways
  Citrate cycle (TCA cycle); Calcium signaling pathway; Long-term potentiation; Synaptic vesicle cycle; Long-term depression

References
  Niswender CM and Conn PJ. Metabotropic glutamate receptors: physiology, pharmacology, and disease. Annu Rev Pharmacol Toxicol 50:295-322 (2010) doi:10.1146/annurev.pharmtox.011008.145533
  Ferraguti F et al. Metabotropic glutamate 1 receptor: current concepts and perspectives. Pharmacol Rev 60:536-81 (2008) doi:10.1124/pr.108.000166
  Hermans E and Challiss RA. Structural, signalling and regulatory properties of the group I metabotropic glutamate receptors: prototypic family C G-protein-coupled receptors. Biochem J 359:465-84 (2001) doi:10.1042/bj3590465
  Kim CH et al. Metabotropic glutamate receptors: phosphorylation and receptor signaling. J Neurosci Res 86:1-10 (2008) doi:10.1002/jnr.21437
  Meador-Woodruff JH et al. Molecular abnormalities of the glutamate synapse in the thalamus in schizophrenia. Ann N Y Acad Sci 1003:75-93 (2003) doi:10.1196/annals.1300.005
  Sanacora G et al. Targeting the glutamatergic system to develop novel, improved therapeutics for mood disorders. Nat Rev Drug Discov 7:426-37 (2008) doi:10.1038/nrd2462
  Gass JT and Olive MF. Glutamatergic substrates of drug addiction and alcoholism. Biochem Pharmacol 75:218-65 (2008) doi:10.1016/j.bcp.2007.06.039
  Palmada M and Centelles JJ. Excitatory amino acid neurotransmission. Pathways for metabolism, storage and reuptake of glutamate in brain. Front Biosci 3:d701-18 (1998) PMID:9665875
  Schoepp DD. Unveiling the functions of presynaptic metabotropic glutamate receptors in the central nervous system. J Pharmacol Exp Ther 299:12-20 (2001)
  de Jong AP and Verhage M. Presynaptic signal transduction pathways that modulate synaptic transmission. Curr Opin Neurobiol 19:245-53 (2009) doi:10.1016/j.conb.2009.06.005
  Pinheiro PS and Mulle C. Presynaptic glutamate receptors: physiological functions and mechanisms of action. Nat Rev Neurosci 9:423-36 (2008) doi:10.1038/nrn2379
  Byrnes KR et al. Metabotropic glutamate receptors as targets for multipotential treatment of neurological disorders. Neurotherapeutics 6:94-107 (2009) doi:10.1016/j.nurt.2008.10.038
  Conti F and Weinberg RJ. Shaping excitation at glutamatergic synapses. Trends Neurosci 22:451-8 (1999) doi:10.1016/S0166-2236(99)01445-9
  Sheng M and Kim MJ. Postsynaptic signaling and plasticity mechanisms. Science 298:776-80 (2002) doi:10.1126/science.1075333
